8-oxoguanine DNA-glycosylase (type-1 OGG1 family) (EC 4.2.99.18): catalytic mechanism

N-glycosylase/DNA lyase; Belongs to the type-1 OGG1 family. This is a DNA repair enzyme that incises DNA at 8-oxoG residues to excise 7,8-dihydro-8-oxoguanine and 2,6-diamino-4-hydroxy-5-N-methylformamidopyrimidine (FAPY) from damaged DNA. Has a beta-lyase activity that nicks DNA 3' to the lesion.
Reference protein: N-glycosylase/DNA lyase, OGG1 (O15527) of Homo sapiens (Human)
Reaction: water (CHEBI:15377) + DNA 8-oxoguanine (CHEBI:137052) => 7,8-dihydro-8-oxoguanine (CHEBI:52617) + hydron (CHEBI:15378) + DNA with 3-terminal trans-a,b-unsaturated sugar (CHEBI:137051) + DNA 5'-phosphate (CHEBI:4294)

Catalytic residues:
- Lys249 (Lys249 in PDB 1lwy chain A, CATH 1.10.340.30): covalently attached, electron pair acceptor, electron pair donor, hydrogen bond donor, nucleofuge, nucleophile, proton acceptor, proton donor
- Asp268 (Asp268 in PDB 1lwy chain A, CATH 1.10.1670.10): electrostatic stabiliser, hydrogen bond acceptor

Mechanism proposal 1 (rating 3 of 3): Lys249 attacks the DNA 8-oxoguanine substrate in a nucleophilic substitution reaction that yields enzyme bound DNA and the conjugate base of 8-oxoguanine. Lys249 initiates an intramolecular elimination, cleaving the C-O bond in the DNA ribose ring and resulting in the deprotonation of 8-oxoguanine. The conjugate base of 8-oxoguanine deprotonates the C2 of the open-form ribose. Lys249 initiates an elimination resulting in the loss of the 3' phosphate-end of the DNA from the ribose ring. Water attacks the ribose at the carbon where Lys249 is bound in a nucleophilic addition reaction. The released phosphate deprotonates the hydroxyl group, initiating an elimination of the covalently bound Lys249. Cyclisation of the final DNA with 3-terminal trans-a,b-unsaturated sugar product occurs outside the enzyme active site.
Step 1. Lys249 attacks the DNA 8-oxoguanine substrate in a nucleophilic substitution reaction that yields enzyme bound DNA and the conjugate base of 8-oxoguanine.
Step 2. The conjugate base of 8-oxoguanine deprotonates the covalently bound Lys249.
Step 3. Lys249 initiates an intramolecular elimination, cleaving the C-O bond in the DNA ribose ring and resulting in the deprotonation of 8-oxoguanine.
Step 4. The conjugate base of 8-oxoguanine deprotonates the C2 of the open-form ribose. Evidence suggests both proR and proS deprotonation are possible however proS is thought to be more likely.
Step 5. Lys249 initiates an elimination resulting in the loss of the 3' phosphate-end of the DNA from the ribose ring.
Step 6. Water attacks the ribose at the carbon where Lys249 is bound in a nucleophilic addition reaction.
Step 7. The released phosphate deprotonates the hydroxyl group, initiating an elimination of the covalently bound Lys249.
Step 8. The a,b-unsaturated aldehyde then undergoes spontaneous ring closure to furnish the DDR end product. The double bond geometry of the Schiff base is not known; if the double bond is configured trans, it would have to isomerise prior to ring closure, because a trans double bond cannot exist in a 5-membered ring, owing to ring strain. Such an isomerisation could foreseeably take place at the stage of either the Schiff base or the a,b-unsaturated aldehyde due to relatively acidic C2' hydrogens in these species.
Chemical components: cyclisation, enzyme-substrate complex formation, intermediate terminated, overall product formed, bimolecular nucleophilic substitution, bimolecular elimination, bimolecular electrophilic addition, enzyme-substrate complex cleavage, native state of enzyme regenerated, unimolecular elimination by the conjugate base, intermediate collapse, decyclisation, overall reactant used, schiff base formed, intermediate formation, reaction occurs outside the enzyme, proton transfer, intramolecular elimination
References: Structural and Biochemical Exploration of a Critical Amino Acid in Human 8-Oxoguanine Glycosylase†,‡ (PMID:12578369); Product-assisted catalysis in base-excision DNA repair (PMID:12592398); Structures of End Products Resulting from Lesion Processing by a DNA Glycosylase/Lyase (PMID:15610848); Mechanistic and conformational flexibility of the covalent linkage formed during β-lyase activity on an AP-site: application to hOgg1. (PMID:22877319); Quantum mechanical study of the β- and δ-lyase reactions during the base excision repair process: application to FPG. (PMID:26352486)
